MCY1 (SGD:S000003244)
GO-CAM causal activity model. Organism: Saccharomyces cerevisiae S288C.

Annotated activities:
- MCY1 has no recorded molecular function [no data found: GO_REF:0000015]
- MCY1 has no recorded biological process [no data found: GO_REF:0000015]
Other statements:
- MCY1 (located in mitochondrial outer membrane) [high throughput direct assay: PMID 16407407]
- MCY1 (located in mitochondrion) [high throughput direct assay: PMID 16823961]